RpoN regulon
Desulfovibrio magneticus RS-1, RegPrecise 3

Biological process: Zinc homeostasis; Nitrogen metabolism; Motility; Metabolite transport; Intercellular adhesion; Cell wall metabolism
Regulator family: Sigma54
Regulator locus tag: DMR_25870
Regulog: RpoN - Desulfovibrionales
Regulator type: Transcription factor
Size: 157 genes in 45 operons
Method: comparative genomics reconstruction; positions are relative to the first gene's start codon

Regulated operons:
Operon DMR_16170-DMR_16160-DMR_16150
  Site: TTTGGCACGGCGTTTGCCT at 50 (score 5.3)
  DMR_16170: putative response regulator receiver protein
  DMR_16160: hypothetical membrane protein
  DMR_16150: hypothetical membrane protein
Operon dctA-frdC-frdA-frdB-fumA-ttdB-DMR_34320-gltD-sfcA
  Site: ATTGGCACACTCTTTGCCT at -179 (score 5.2)
  dctA (DMR_34260): C4-dicarboxylic acid transport protein
  frdC (DMR_34270): Fumarate reductase cytochrome b subunit
  frdA (DMR_34280): Fumarate reductase flavoprotein subunit (EC 1.3.99.1)
  frdB (DMR_34290): Fumarate reductase iron-sulfur subunit
  fumA (DMR_34300): Fumarate hydratase class I, aerobic (EC 4.2.1.2) ## subunit A
  ttdB (DMR_34310): Fumarate hydratase class I, aerobic (EC 4.2.1.2) ## subunit B
  DMR_34320: oxidoreductase FAD/NAD(P)-binding domain protein
  gltD (DMR_34330): glutamate synthase small subunit
  sfcA (DMR_34340): Malate dehydrogenase (oxaloacetate- decarboxylating) (NADP(+))
Operon dcu-fumA-ttdB-dctA-frdC-frdA-frdB
  Site: CCTGGCATCGTCCCTGCTA at -209 (score 4.8)
  dcu (DMR_05720): anaerobic C4-dicarboxylate transporter
  fumA (DMR_05730): Fumarate hydratase class I, aerobic (EC 4.2.1.2) ## subunit A
  ttdB (DMR_05740): Fumarate hydratase class I, aerobic (EC 4.2.1.2) ## subunit B
  dctA (DMR_05750): C4-dicarboxylic acid transport protein
  frdC (DMR_05760): Fumarate reductase cytochrome b subunit
  frdA (DMR_05770): Fumarate reductase flavoprotein subunit (EC 1.3.99.1)
  frdB (DMR_05780): Fumarate reductase iron-sulfur subunit
Operon DMR_05510
  Site: CCGGGCATCGTCCTTGCAT at -54 (score 4.5)
  DMR_05510: hypothetical protein
Operon DMR_43550-DMR_43540-DMR_43530-DMR_43520-fhcC-fhcD
  Site: CCTGGCATGGCCTGTGCCT at -13 (score 4.7)
  DMR_43550: Formate dehydrogenase, alpha subunit
  DMR_43540: Formate dehydrogenase, alpha subunit
  DMR_43530: putative transposase
  DMR_43520: 4Fe-4S ferredoxin iron-sulfur binding domain protein
  fhcC (DMR_43510): Periplasmic [Fe] hydrogenase large subunit (EC 1.12.7.2)
  fhcD (DMR_43500): Fe-S-cluster-containing hydrogenase components 2
Operon zraS-zraR
  Site: TTTGGAACGGGGGATGCAG at -114 (score 4.1)
  zraS (DMR_19620): Sensor protein of sigma-54-dependent two-component system
  zraR (DMR_19630): Two component, sigma54 specific, transcriptional regulator, Fis family
Operon por-glcD-glcF-DMR_20040-DVU3031-DMR_20020-lldG-lldEF
  Site: GATGGCACACGACTTGCGA at -84 (score 4.4)
  por (DMR_20070): Pyruvate-flavodoxin oxidoreductase (EC 1.2.7.-)
  glcD (DMR_20060): Glycolate dehydrogenase (EC 1.1.99.14), subunit GlcD
  glcF (DMR_20050): Glycolate dehydrogenase (EC 1.1.99.14), iron-sulfur subunit GlcF
  DMR_20040: CoA-binding domain protein
  DVU3031 (DMR_20030): BioD-like N-terminal domain of phosphotransacetylase
  DMR_20020: L-lactate permease
  lldG (DMR_20010): L-lactate dehydrogenase, hypothetical protein subunit LldG
  lldEF (DMR_20000): L-lactate dehydrogenase, Fe-S oxidoreductase subunit LldE / L-lactate dehydrogenase, Iron-sulfur cluster-binding subunit LldF
Operon DMR_33620-DMR_33610
  Site: TTTGGCACGTTCCCTGCTG at -104 (score 5.1)
  DMR_33620: cytochrome c family protein
  DMR_33610: Cytochrome B561
Operon pspA-pspB
  Site: TCTGGCACGCTCCCTGCTT at -60 (score 5.4)
  pspA (DMR_38330): Phage shock protein A
  pspB (DMR_38320): phage shock protein B
Operon DMR_40120-DMR_40110-DMR_40100-DMR_40090-DMR_40080-DMR_40070-DMR_40060-DMR_40050-DMR_40040
  Site: AAAGGCACAATCCTTGATA at -132 (score 3.9)
  DMR_40120: protein of unknown function DUF81
  DMR_40110: hypothetical membrane protein
  DMR_40100: putative sigma54 specific transcriptional regulator
  DMR_40090: hypothetical protein
  DMR_40080: integral membrane sensor signal transduction histidine kinase
  DMR_40070: response regulator receiver protein
  DMR_40060: hypothetical protein
  DMR_40050: Response regulator containing CheY-like receiver, AAA-type ATPase, and DNA-binding domains
  DMR_40040: response regulator receiver sensor signal transduction histidine kinase
Operon DMR_11080
  Site: TCTGGACCGGTATTTGCTT at -29 (score 4.9)
  DMR_11080: hypothetical protein
Operon fliK-flgD-flgE
  Site: TTTGGAACGGGTCTTGAAG at -43 (score 4.4)
  fliK (DMR_13730): Flagellar hook-length control protein FliK
  flgD (DMR_13740): Flagellar basal-body rod modification protein FlgD
  flgE (DMR_13750): Flagellar hook protein FlgE
Operon flgE
  Site: ATTGGCCCAGCATGTGCAA at -180 (score 4.2)
  flgE (DMR_16470): Flagellar hook protein FlgE
Operon DMR_24580-DMR_24590-DMR_24600
  Site: GTTGGCATCCATTTTGCTG at -117 (score 5)
  DMR_24580: hypothetical protein
  DMR_24590: NeuB family protein
  DMR_24600: phosphoribosylglycinamide synthetase
Operon flhA-flhF-fleN-fliA-cheY-fliL-DMR_23940-DMR_23950
  Site: CTTGGCACAGGCCTTGTAT at -156 (score 4.7)
  flhA (DMR_23880): Flagellar biosynthesis pathway, component FlhA
  flhF (DMR_23890): Flagellar biosynthesis protein FlhF
  fleN (DMR_23900): Flagellar synthesis regulator FleN
  fliA (DMR_23910): RNA polymerase, sigma 28 subunit, FliA/WhiG
  cheY (DMR_23920): Chemotaxis regulator - transmits chemoreceptor signals to flagelllar motor components CheY
  fliL (DMR_23930): Flagellar biosynthesis protein FliL
  DMR_23940: hypothetical protein
  DMR_23950: hypothetical protein
Operon DMR_05460
  Site: GTCGGCACAAGGGTTGCAA at -13 (score 4.1)
  DMR_05460: hypothetical protein
Operon DMR_25590-DMR_25580
  Site: TTTGGCACGGTTGTTGTAA at -78 (score 4.9)
  DMR_25590: hypothetical protein
  DMR_25580: hypothetical protein
Operon DMR_33160-DMR_33150-DMR_33140-DMR_33130
  Site: TTTGGCCCCGCCTTTGCAA at -52 (score 4.9)
  DMR_33160: putative universal stress protein
  DMR_33150: membrane protein, putative
  DMR_33140: hypothetical protein
  DMR_33130: UspA domain protein
Operon flgJ-DVU0518-flgK-flgL-csrA-fliW
  Site: ACTGGCCCGCAATTTGCCT at -71 (score 4.7)
  flgJ (DMR_31520): Flagellar protein FlgJ [peptidoglycan hydrolase] (EC 3.2.1.-)
  DVU0518 (DMR_31510): FlgN family protein
  flgK (DMR_31500): flagellar hook-associated protein FlgK
  flgL (DMR_31490): Flagellar hook-associated protein FlgL
  csrA (DMR_31480): carbon storage regulator, CsrA
  fliW (DMR_31470): Flagellar assembly factor FliW
Operon fliC
  Site: TTTGGAACGCCTCCTGCTT at -70 (score 5.2)
  fliC (DMR_13760): flagellin
Operon DMR_06390
  Site: TTTGGCATGCCCCCTGCTT at -78 (score 5.3)
  DMR_06390: Flp/Fap pilin component family protein
Operon DMR_06410
  Site: TTTGGCACGCCCCCTGCTT at -79 (score 5.5)
  DMR_06410: Flp/Fap pilin component family protein
Operon DMR_06400
  Site: TTTGGCACGCCCCCTGCTT at -78 (score 5.5)
  DMR_06400: Flp/Fap pilin component family protein
Operon DMR_06420
  Site: CTTGGCACGGCCTATGCTT at -79 (score 5.2)
  DMR_06420: Flp/Fap pilin component family protein
Operon zraP
  Site: GTTGGCACGGCTGCTGCAA at -101 (score 4.9)
  zraP (DMR_45210): Zinc resistance-associated protein
Operon zraP
  Site: CATGGCACGGATGCTGCTT at -101 (score 5)
  zraP (DMR_37280): Zinc resistance-associated protein
Operon DMR_06380
  Site: TTTGGCACGCCCCCTGCTT at -79 (score 5.5)
  DMR_06380: Flp/Fap pilin component family protein
Operon fliC
  Site: TTAGGTATGTAAATTGCTA at -161 (score 3.8)
  fliC (DMR_10270): flagellin domain protein
Operon DMR_42220-DMR_42230-DMR_42240-DMR_42250-DMR_42260-DMR_42270
  Site: GCCGGCACACCCCTTGCTT at -78 (score 5)
  DMR_42220: universal stress protein family
  DMR_42230: hypothetical membrane protein
  DMR_42240: hypothetical membrane protein
  DMR_42250: lipoprotein, putative
  DMR_42260: lipoprotein, putative
  DMR_42270: hypothetical protein
Operon DMR_45010
  Site: CTTGGCATGAGGATTGCTT at -138 (score 4.8)
  DMR_45010: hypothetical protein
Operon DMR_06700-DMR_06710-DMR_06720-DMR_06730-DMR_06740-DMR_06750-gspE-DMR_06770-DMR_06780
  Site: TTGGGCACGGGTCTTGAAG at -259 (score 4.1)
  DMR_06700: hypothetical protein
  DMR_06710: Tfp pilus assembly protein ATPase PilM-like protein
  DMR_06720: hypothetical protein
  DMR_06730: hypothetical protein
  DMR_06740: Type IV pilus biogenesis protein PilQ
  DMR_06750: Peptidoglycan-binding lysin domain protein
  gspE (DMR_06760): Type IV fimbrial assembly, ATPase PilB
  DMR_06770: Type IV fimbrial assembly protein PilC
  DMR_06780: fis family transcriptional regulator
Operon cpaB-cpaC-DMR_33840-DMR_33830-cpaF-DMR_33810-DMR_33800
  Site: CTTGGCAGGCTTCTTGCTC at -246 (score 5.1)
  cpaB (DMR_33860): Flp pilus assembly protein CpaB
  cpaC (DMR_33850): Pilus assembly protein CpaC (cpaC)
  DMR_33840: hypothetical protein
  DMR_33830: Type II/IV secretion system ATPase TadZ/CpaE, associated with Flp pilus assembly
  cpaF (DMR_33820): Type II/IV secretion system ATP hydrolase TadA/VirB11/CpaF, TadA subfamily
  DMR_33810: Flp pilus assembly protein TadB
  DMR_33800: Type II/IV secretion system protein TadC, associated with Flp pilus assembly
Operon nifE-nifN-nifB
  Site: TCTGGCACGCTCCTTGTAG at -62 (score 4.9)
  nifE (DMR_17520): Nitrogenase FeMo-cofactor scaffold and assembly protein NifE
  nifN (DMR_17510): Nitrogenase FeMo-cofactor scaffold and assembly protein NifN
  nifB (DMR_17500): Nitrogenase FeMo-cofactor synthesis FeS core scaffold and assembly protein NifB
Operon nifH-glnB-3-glnB-2-nifD-nifK-DMR_20510
  Site: ACTGGCATGACTCTTGCCT at -60 (score 5)
  nifH (DMR_20560): Nitrogenase (molybdenum-iron) reductase and maturation protein NifH
  glnB-3 (DMR_20550): Nitrogen regulatory protein P-II
  glnB-2 (DMR_20540): Nitrogen regulatory protein P-II
  nifD (DMR_20530): Nitrogenase (molybdenum-iron) alpha chain (EC 1.18.6.1)
  nifK (DMR_20520): Nitrogenase (molybdenum-iron) beta chain (EC 1.18.6.1)
  DMR_20510: Ferredoxin, 2Fe-2S
Operon ald
  Site: CCTGGCAAGGGACTTGCTA at -76 (score 4.6)
  ald (DMR_45640): Alanine dehydrogenase (EC 1.4.1.1)
Operon DMR_11290-mrp-DMR_11270-DVU2108-DMR_11250-DMR_11240-DMR_11230
  Site: TTCGGCACGGTTCCTGCCT at -42 (score 4.9)
  DMR_11290: hypothetical protein
  mrp (DMR_11280): Cytosolic Fe-S cluster assembling factor NBP35
  DMR_11270: nitrogen-fixing NifU-like N-terminal domain protein
  DVU2108 (DMR_11260): Dinitrogenase iron-molybdenum cofactor biosynthesis protein
  DMR_11250: 4Fe-4S ferredoxin iron-sulfur binding domain protein
  DMR_11240: Iron-sulfur cluster binding protein
  DMR_11230: Dinitrogenase iron-molybdenum cofactor biosynthesis protein
Operon DMR_25570-DMR_25560
  Site: CTTGGCAGGCTCTTTGCTA at -89 (score 5)
  DMR_25570: hypothetical protein
  DMR_25560: hypothetical protein
Operon fliR-flhB
  Site: CTTGGTCCAGCTTTTGCTA at -29 (score 4.6)
  fliR (DMR_23860): Flagellar biosynthesis protein FliR
  flhB (DMR_23870): Flagellar biosynthesis protein FlhB
Operon DMR_22570-fliM
  Site: GTTGGCATGACAATTGATA at -60 (score 4.2)
  DMR_22570: hypothetical protein
  fliM (DMR_22580): Flagellar motor switch protein FliM
Operon flgF-flgG-flgA-flgH-flgI
  Site: GCTGGCCCGCATGTTGCAA at -46 (score 4.8)
  flgF (DMR_31570): Flagellar basal-body rod protein FlgF
  flgG (DMR_31560): Flagellar basal-body rod protein FlgG
  flgA (DMR_31550): Flagellar basal-body P-ring formation protein FlgA
  flgH (DMR_31540): Flagellar L-ring protein FlgH
  flgI (DMR_31530): Flagellar P-ring protein FlgI
Operon fliJ-flbB-truA
  Site: ACTGGCCCGTGTCTTGCAA at -58 (score 4.7)
  fliJ (DMR_42100): Flagellar biosynthesis chaperone FliJ
  flbB (DMR_42090): Flagellar protein FlbB
  truA (DMR_42080): tRNA pseudouridine synthase A (EC 4.2.1.70)
Operon flgB-flgC-fliE-fliF-fliG-fliH-fliI
  Site: GCTGGAACGCTTTTTGCCC at -82 (score 4.9)
  flgB (DMR_45020): Flagellar basal-body rod protein FlgB
  flgC (DMR_45030): Flagellar basal-body rod protein FlgC
  fliE (DMR_45040): Flagellar hook-basal body complex protein FliE
  fliF (DMR_45050): Flagellar M-ring protein FliF
  fliG (DMR_45060): Flagellar motor switch protein FliG
  fliH (DMR_45070): Flagellar assembly protein FliH
  fliI (DMR_45080): flagellar protein export ATPase FliI
Operon fliD-fliS
  Site: GTTGGCATCCGCCTTGCTC at -71 (score 4.9)
  fliD (DMR_03980): Flagellar hook-associated protein FliD
  fliS (DMR_03970): Flagellin-specific chaperone FliS
Operon DMR_39260
  Site: TCTGGCAGGTTTTTTGCTT at -52 (score 5.1)
  DMR_39260: hypothetical protein
Operon rmlB-DMR_40350-DMR_40360-DMR_40370-DMR_40380-DMR_40390
  Site: TTAGGATCGATTTTTGCAA at -139 (score 3.8)
  rmlB (DMR_40340): putative dTDP-glucose 4,6-dehydratase
  DMR_40350: nucleotidyl transferase domain protein
  DMR_40360: DegT/DnrJ/EryC1/StrS aminotransferase family protein
  DMR_40370: hypothetical protein
  DMR_40380: WbqC-like family protein
  DMR_40390: hypothetical protein
